Relations of Homo sapiens LIMD1 in PhosphoSitePlus, through Pathway Commons

LIMD1 has its phosphorylation controlled by CDK1 [PMID 15144186, 15570572, 18669648, 19651622, 19690332, 20068231 and 18 more]; MAPK8 [PMID 15144186, 15570572, 18669648, 19651622, 19690332, 20068231 and 18 more]; MAPK9 [PMID 15144186, 15570572, 18669648, 19651622, 19690332, 20068231 and 18 more].